Pathway: spermidine degradation
Organism: Streptomyces coelicolor (strain ATCC BAA-471 / A3(2) / M145)

Class: Amine and polyamine degradation

Member: Gamma-glutamylpolyamine synthetase GlnA2, gene glnA2 (SCO2241), UniProt Q9RDS6, EC 6.3.1.-
  putrescine + L-glutamate + ATP => gamma-L-glutamylputrescine + ADP + phosphate + H(+) [RHEA:13633] PMID:35409114
  spermine + L-glutamate + ATP => gamma-L-glutamylspermine + ADP + phosphate + H(+) [RHEA:73895] PMID:35409114
  spermidine + L-glutamate + ATP => gamma-L-glutamylspermidine + ADP + phosphate + H(+) [RHEA:73891] PMID:35409114
  cadaverine + L-glutamate + ATP => gamma-L-glutamylcadaverine + ADP + phosphate + H(+) [RHEA:73899] PMID:35409114
  Cofactors: Mg(2+)
  Regulation: No effect on activity with glutamine synthetase (GS) inhibitor methionine sulfoximine (MSO).
  Evidence for the pathway: experimental (PMID:35409114)
Member: Gamma-glutamylpolyamine synthetase GlnA3, gene glnA3 (SCO6962), UniProt Q9KZC7, EC 6.3.1.-
  spermine + L-glutamate + ATP => gamma-L-glutamylspermine + ADP + phosphate + H(+) [RHEA:73895] PMID:35409114
  spermidine + L-glutamate + ATP => gamma-L-glutamylspermidine + ADP + phosphate + H(+) [RHEA:73891] PMID:35409114
  putrescine + L-glutamate + ATP => gamma-L-glutamylputrescine + ADP + phosphate + H(+) [RHEA:13633] PMID:28487688, PMID:35409114
  cadaverine + L-glutamate + ATP => gamma-L-glutamylcadaverine + ADP + phosphate + H(+) [RHEA:73899] PMID:35409114
  Cofactors: Mg(2+)
  Function: Involved in the catabolism of polyamines. Catalyzes the ATP-dependent gamma-glutamylation of polyamines. Substrates include putrescine, cadaverine, spermidine and spermine, with a preference for long-chain polyamines spermidine and spermine (PubMed:28487688, PubMed:35409114). Is not able to compensate for the loss of glutamine synthetases (GSs) (PubMed:28487688). No complementation of the L-glutamine auxotrophy of an E.coli glnA mutant (PubMed:16932908). Involved in morphological differentiation and in the production of secondary metabolites (PubMed:28487688). Together with GlnA2, enables survival of S.coelicolor under exposure to high local environmental polyamine concentrations, which is toxic to the cells (PubMed:35409114).
  Evidence for the pathway: experimental (PMID:35409114)
